# RPL12
Organism: Homo sapiens
Identifier: P30050
Protein name: Large ribosomal subunit protein uL11

Regulation collected from pathway and interaction resources:
- CDK2 (Cyclin-dependent kinase 2) acts on RPL12 [HPRD, PhosphoSite, SIGNOR, iPTMnet, phosphoELM; PMID 30220558, 18847512]
- MYC (Myc proto-oncogene protein) induces transcription of RPL12 [ENCODE-distal, ENCODE-proximal, TFactS; PMID 11085504]
- Phosphorylation at Ser38 by CDK2 [HPRD, PhosphoSite, SIGNOR, phosphoELM; PMID 18847512]
- Binding partners, no direction known: CBX1 [HPRD, SPIKE; PMID 16169070]

Intercellular roles and location: ecm, intracellular